Pathway figure: Hog1 stress-activated protein kinase (SAPK) signalling
Paper: Multilayered control of gene expression by stress-activated protein kinases. Eulàlia de Nadal, et al. EMBO J. 2010 Jan 6;29(1):4-13. PMC2808381, F1
Text mining of the figure suggests these Homo sapiens genes: CDC42

Caption: Hog1 stress-activated protein kinase (SAPK) signalling. Two independent upstream osmosensing mechanisms lead to the activation of specific MAPKKKs. A ‘two-component' osmosensor (Sln1–Ypd1 and Ssk1 proteins) regulates the Ssk2 and Ssk22 MAPKKKs, whereas the second branch of the pathway activates the Ste11 MAPKKK through the transmembrane protein Sho1 and the mucin-like proteins Msb2 and Hkr1. In response to osmostress, Pbs2 integrates both signals and activates the Hog1 SAPK, which induces a set of osmoadaptive responses.
